Organism: Homo sapiens

Ligands in cell-cell communication lists:
GNAS (Protein ALEX): listed by Baccin 2019 (via LIANA), CellTalkDB, LIANA consensus, LRdb, NicheNet v2, OmniPath ligrecextra, Ramilowski 2015, iTALK; literature supported; PMID 8011597
ADM2 (Protein ADM2): listed by CellTalkDB, LIANA consensus, LRdb, NicheNet v1, NicheNet v2, OmniPath ligrecextra; predicted; PMID 32196115
CGA (Glycoprotein hormones alpha chain): listed by CellTalkDB, LIANA consensus, LRdb, NicheNet v1, NicheNet v2, OmniPath ligrecextra; predicted; PMID 32196115
FSHB (Follitropin subunit beta): listed by CellTalkDB, LIANA consensus, LRdb, NicheNet v1, NicheNet v2, OmniPath ligrecextra; predicted; PMID 32196115
GHRH (Somatoliberin): listed by CellTalkDB, LIANA consensus, LRdb, NicheNet v1, NicheNet v2, OmniPath ligrecextra; predicted; PMID 32196115
INSL3 (Insulin-like 3): listed by CellTalkDB, LIANA consensus, LRdb, NicheNet v1, NicheNet v2, OmniPath ligrecextra; predicted; PMID 32196115
LHB (Lutropin subunit beta): listed by CellTalkDB, LIANA consensus, LRdb, NicheNet v1, NicheNet v2, OmniPath ligrecextra; predicted; PMID 32196115
PTH (Parathyroid hormone): listed by CellTalkDB, LIANA consensus, LRdb, NicheNet v1, NicheNet v2, OmniPath ligrecextra; predicted; PMID 32196115
PTHLH (Parathyroid hormone-related protein): listed by CellTalkDB, LIANA consensus, LRdb, NicheNet v1, NicheNet v2, OmniPath ligrecextra; predicted; PMID 32196115
SCT (Secretin): listed by CellTalkDB, LIANA consensus, LRdb, NicheNet v1, NicheNet v2, OmniPath ligrecextra; predicted; PMID 32196115
TSHB (Thyrotropin subunit beta): listed by CellTalkDB, LIANA consensus, LRdb, NicheNet v1, NicheNet v2, OmniPath ligrecextra; predicted; PMID 32196115
ADCYAP1 (Pituitary adenylate cyclase-activating polypeptide): listed by CellTalkDB, LIANA consensus, LRdb, NicheNet v1, OmniPath ligrecextra; predicted; PMID 32196115
ADM (Pro-adrenomedullin): listed by CellTalkDB, LIANA consensus, LRdb, NicheNet v1, OmniPath ligrecextra; predicted; PMID 32196115
AVP (Vasopressin-neurophysin 2-copeptin): listed by CellTalkDB, LIANA consensus, LRdb, NicheNet v1, OmniPath ligrecextra; predicted; PMID 32196115
CALCA (Calcitonin gene-related peptide 1): listed by CellTalkDB, LIANA consensus, LRdb, NicheNet v1, OmniPath ligrecextra; predicted; PMID 32196115
CALCB (Calcitonin gene-related peptide 2): listed by CellTalkDB, LIANA consensus, LRdb, NicheNet v1, OmniPath ligrecextra; predicted; PMID 32196115
CRH (Corticotropin-releasing hormone): listed by CellTalkDB, LIANA consensus, LRdb, NicheNet v1, OmniPath ligrecextra; predicted; PMID 32196115
GCG (Pro-glucagon): listed by CellTalkDB, LIANA consensus, LRdb, NicheNet v1, OmniPath ligrecextra; predicted; PMID 32196115
GIP (Gastric inhibitory polypeptide): listed by CellTalkDB, LIANA consensus, LRdb, NicheNet v1, OmniPath ligrecextra; predicted; PMID 32196115
IAPP (Islet amyloid polypeptide): listed by CellTalkDB, LIANA consensus, LRdb, NicheNet v1, OmniPath ligrecextra; predicted; PMID 32196115
NPS (Neuropeptide S): listed by CellTalkDB, LIANA consensus, LRdb, NicheNet v2, OmniPath ligrecextra; PMID 32196115
POMC (Pro-opiomelanocortin): listed by CellTalkDB, LIANA consensus, LRdb, NicheNet v1, OmniPath ligrecextra; predicted; PMID 32196115
PTH2 (Tuberoinfundibular peptide of 39 residues): listed by CellTalkDB, LIANA consensus, LRdb, NicheNet v2, OmniPath ligrecextra; PMID 32196115
RLN2 (Prorelaxin H2): listed by CellTalkDB, LIANA consensus, LRdb, NicheNet v1, OmniPath ligrecextra; predicted; PMID 32196115
RLN3 (Relaxin-3): listed by CellTalkDB, LIANA consensus, LRdb, NicheNet v1, OmniPath ligrecextra; predicted; PMID 32196115
VIP (VIP peptides): listed by CellTalkDB, LIANA consensus, LRdb, NicheNet v1, OmniPath ligrecextra; predicted; PMID 32196115
DBH (Dopamine beta-hydroxylase): listed by HPMR (via LIANA), NicheNet v2
DBH+SLC18A1: listed by CellChatDB v2, OmniPath ligrecextra; Noradrenaline signalling; non-protein signaling; PMID 29733063
DBH+SLC18A2: listed by CellChatDB v2, OmniPath ligrecextra; Noradrenaline signalling; non-protein signaling; PMID 29733063
DBH+SLC6A2: listed by CellChatDB v2, OmniPath ligrecextra; Noradrenaline signalling; non-protein signaling; PMID 29733063
Epinephrine: listed by MEBOCOST, MetaLinksDB; metabolite receptor; metabolite activation
Norepinephrine: listed by MEBOCOST, MetaLinksDB; metabolite receptor; metabolite activation; metabolite binding; score 997
PNMT (Phenylethanolamine N-methyltransferase): listed by OmniPath ligrecextra, Pavlicev 2017
PNMT+SLC18A1: listed by CellChatDB v2, OmniPath ligrecextra; Adrenaline signalling; non-protein signaling; PMID 29733063
PNMT+SLC18A2: listed by CellChatDB v2, OmniPath ligrecextra; Adrenaline signalling; non-protein signaling; PMID 29733063
(-)-Morphine: listed by MetaLinksDB; metabolite binding; score 382
2-Arachidonyl Glycerol ether: listed by MetaLinksDB; metabolite binding; score 205
Acetaldehyde: listed by MetaLinksDB; metabolite binding; score 322
Adenosine: listed by MetaLinksDB; metabolite binding; score 968; metabolite inhibition
Adrenaline (made or released through PNMT+SLC18A1): listed by CellPhoneDB v5; Signaling by Adrenaline; ligand-receptor
Adrenaline (made or released through PNMT+SLC18A2): listed by CellPhoneDB v5; Signaling by Adrenaline; ligand-receptor
Alfentanil: listed by MetaLinksDB; metabolite binding; score 273
Amitriptyline: listed by MetaLinksDB; metabolite binding; score 286
Amoxapine: listed by MetaLinksDB; metabolite binding; score 214
Amphetamine: listed by MetaLinksDB; metabolite binding; score 275
Anandamide: listed by MetaLinksDB; metabolite binding; score 211
Carvedilol: listed by MetaLinksDB; metabolite binding; score 985; metabolite inhibition
Chlorpromazine: listed by MetaLinksDB; metabolite binding; score 267
Ciprofloxacin: listed by MetaLinksDB; metabolite binding; score 282
Clenbuterol: listed by MetaLinksDB; metabolite binding; score 968; metabolite inhibition; metabolite activation
Cyclohexylamine: listed by MetaLinksDB; metabolite binding; score 368
D-Mannose: listed by MetaLinksDB; metabolite binding; score 322
Desipramine: listed by MetaLinksDB; metabolite binding; score 780; metabolite activation
Dopamine: listed by MetaLinksDB; metabolite binding; score 939
Epi (made or released through TH+DDC+DBH+PNMT+SLC18A1+SLC18A2): listed by NeuronChatDB; Neurotransmitter
Epinephrine (made or released through PNMT): listed by CellPhoneDB v5; Signaling by Epinephrine; ligand-receptor
Glycine: listed by MetaLinksDB; metabolite binding; score 335
Histamine: listed by MetaLinksDB; metabolite binding; score 954; metabolite activation
NE (made or released through TH+DDC+DBH+SLC18A1+SLC18A2): listed by NeuronChatDB; Neurotransmitter
Noradrenaline (made or released through DBH+SLC18A1): listed by CellPhoneDB v5; Signaling by Noradrenaline; ligand-receptor
Noradrenaline (made or released through DBH+SLC18A2): listed by CellPhoneDB v5; Signaling by Noradrenaline; ligand-receptor
Noradrenaline (made or released through DBH+SLC6A2): listed by CellPhoneDB v5; Signaling by Noradrenaline; ligand-receptor
Nortriptyline: listed by MetaLinksDB; metabolite binding; score 286
Oxymetazoline: listed by MetaLinksDB; metabolite binding; score 270
PA(16:0/16:0): listed by MetaLinksDB; metabolite binding; score 322
PE(16:0/16:0): listed by MetaLinksDB; metabolite binding; score 322
Palmitic acid: listed by MetaLinksDB; metabolite binding; score 467; metabolite activation
Polyoxyethylene 40 monostearate: listed by MetaLinksDB; metabolite binding; score 287
Prazosin: listed by MetaLinksDB; metabolite binding; score 678
Prostaglandin E1: listed by MetaLinksDB; metabolite binding; score 381
Prostaglandin E2: listed by MetaLinksDB; metabolite binding; score 928
RLN1 (Prorelaxin H1): listed by NicheNet v1; predicted
Retinal: listed by MetaLinksDB; metabolite binding; score 377
Serotonin: listed by MetaLinksDB; metabolite binding; score 928
Tamsulosin: listed by MetaLinksDB; metabolite binding; score 325
Thioproperazine: listed by MetaLinksDB; metabolite binding; score 338
Thymidine: listed by MetaLinksDB; metabolite binding; score 205
Trazodone: listed by MetaLinksDB; metabolite binding; score 209
Trehalose: listed by MetaLinksDB; metabolite binding; score 322
Valsartan: listed by MetaLinksDB; metabolite binding; score 417; metabolite activation
beta-Ionone: listed by MetaLinksDB; metabolite binding; score 322

Receptor: ADRB3
Protein name: Beta-3 adrenergic receptor